The PROTON ATPase TRANSLOCATION CONTROL 1 (PATROL1 ) Family (TC 8.A.244)

Transporter Classification Database family. Class 8: Accessory Factors Involved in Transport; subclass 8.A: Auxiliary transport proteins.

A protein unc-13 homolog, PATROL1 (PROTON ATPase TRANSLOCATION CONTROL 1), a protein with a MUN domain, is involved in the intercellular trafficking of the AHA1 H+-ATPase to the plasma membrane in guard cells of plants. This allows for larger stomatal opening and more efficient photosynthesis, leading to increased biomass. Although PATROL1 is expressed not only in stomata but also in other tissues of the shoot and root, the role in tissues other than stomata had not been determined. Notaguchi et al. 2024 investigated PATROL1 functions in roots using a loss-of-function mutant and an overexpressor. Cytological observations revealed that root meristematic size was significantly smaller in the mutant resulting in a short primary root. Grafting experiments showed that the shoot biomass of the mutant scion was increased when it grafted onto wild-type or overexpressor rootstocks. Conversely, grafting of the overexpressor scion shoot enhanced the growth of the mutant rootstock. The leaf temperatures of the grafted plants were consistent with those of their respective genotypes, indicating cell-autonomous behavior of stomatal movement and independent roles of PATROL1 in plant growth. Moreover, plasma membrane localization of AHA1 was not altered in root epidermal cells in the patrol1 mutant implying the existence of a different mode of PATROL1 action in roots. Thus, PATROL1 plays a role in root meristem and contributes to increased shoot biomass (Notaguchi et al. 2024).